Heme O biosynthesis in Polaromonas sp. (strain JS666 / ATCC BAA-500)

Class: Porphyrin-containing compound metabolism

Sub-pathway: heme O from protoheme
Step 1 of 1: Protoheme IX farnesyltransferase, gene ctaB (Bpro_1254), UniProt Q12E37, EC 2.5.1.141
  heme b + (2E,6E)-farnesyl diphosphate + H2O = Fe(II)-heme o + diphosphate [RHEA:28070]
  Location: Cell inner membrane; Multi-pass membrane protein
  Function: Converts heme B (protoheme IX) to heme O by substitution of the vinyl group on carbon 2 of heme B porphyrin ring with a hydroxyethyl farnesyl side group.
  Evidence for the pathway: by sequence model
